neopentalenolactone F (cpd23968) in ModelSEED biochemistry

formula C15H17O5, charge -1, mass 278.0; SMILES CC1(C)CC2C=C(C(=O)[O-])[C@@H]3CC(=O)O[C@]4(CO4)[C@]23C1; InChIKey YWHKSSBMSXJUIW-RCVHVDPASA-M

MetaCyc CPD-13624

Formed in:
- H2O [inside] + ATP [inside] + neopentalenolactone F [inside] => ADP [inside] + Phosphate [inside] + H+ [inside] + neopentalenolactone F [outside] (rxn18751, EC 3.6.3.44)
- O2 + 2-Oxoglutarate + neopentalenolactone E => CO2 + Succinate + neopentalenolactone F (rxn23091, EC 1.14.11.-)
Consumed in:
- neopentalenolactone F <=> neopentalenoketolactone (rxn23092)